LPS lipid A biosynthesis in Gluconacetobacter diazotrophicus (strain ATCC 49037 / DSM 5601 / CCUG 37298 / CIP 103539 / LMG 7603 / PAl5)

Class: Bacterial outer membrane biogenesis

Member: Bifunctional protein GlmU, gene glmU (GDI1777), UniProt A9HI46, EC 2.7.7.23, 2.3.1.157
  alpha-D-glucosamine 1-phosphate + acetyl-CoA = N-acetyl-alpha-D-glucosamine 1-phosphate + CoA + H(+) [RHEA:13725]
  N-acetyl-alpha-D-glucosamine 1-phosphate + UTP + H(+) = UDP-N-acetyl-alpha-D-glucosamine + diphosphate [RHEA:13509]
  Cofactors: Mg(2+)
  Location: Cytoplasm
  Evidence for the pathway: by sequence model
